# SCX
Type: protein
Organism: Homo sapiens
Identifier: Q7RTU7
Protein name: Basic helix-loop-helix transcription factor scleraxis

Curated causal relations that act on it:
- MKX (Homeobox protein Mohawk) increases the expression of SCX by transcriptional regulation.
  Evidence (PMID 33115953; Homo sapiens, meniscus): MKX is a meniscus-enriched transcription factor. In human meniscus cells, MKX regulates the expression of meniscus marker genes, OA-related genes, and other transcription factors, including Scleraxis (SCX), SRY Box 5 (SOX5), and Runt domain-related transcription factor 2 (RUNX2).